Linagliptin (JAN/USAN/INN)
KEGG drug D09566
Also called: Tradjenta (TN)

Properties
- Formula: C25H28N8O2
- Exact mass: 472.2335
- Mol weight: 472.54

Efficacy
- Antidiabetic, Dipeptidyl peptidase-4 (DPP-4) inhibitor

Diseases
- Type 2 diabetes mellitus

Targets
- DPP4 (CD26)

Pathways of the targets
- Protein digestion and absorption (hsa04974)

Class
- Antidiabetic agent
- DG02044  Hypoglycemic agent
- DG01601  DPP-4 inhibitor

Classification
- Anatomical Therapeutic Chemical (ATC) classification > A ALIMENTARY TRACT AND METABOLISM > A10 DRUGS USED IN DIABETES > A10B BLOOD GLUCOSE LOWERING DRUGS, EXCL. INSULINS > A10BH Dipeptidyl peptidase 4 (DPP-4) inhibitors > A10BH05 Linagliptin
- USP drug classification > Blood Glucose Regulators > Antidiabetic Agents > Dipeptidyl Peptidase-4 (DPP-4) Inhibitor > Linagliptin
- Therapeutic category of drugs in Japan > 3  Agents affecting metabolism > 39  Other agents affecting metabolism > 396  Antidiabetic agents > 3969  Others
- Drug groups > Antidiabetic agent > DG02044  Hypoglycemic agent > DG01601  DPP-4 inhibitor > DG03274  Linagliptin
- Target-based classification of drugs > Peptidases and inhibitors > Serine peptidases > Prolyl oligopeptidase family > DPP4 (CD26)
- New drug approvals in the USA [br08319.html] > New molecular entities and new therapeutic biological products
- New drug approvals in Europe [br08329.html] > European public assessment reports (EPAR) authorised medicine
- New drug approvals in Japan [br08318.html] > Drugs with new active ingredients
- New drug approvals in the USA, Europe and Japan [br08328.html] > Approval dates by FDA, EMA and PMDA

Comment
- Treatment of type 2 diabetes
- Therapeutic category: 3969
- ATC code: A10BH05
- Chemical structure group: DG03274
- Product (DG03274): D09566<JP/US> D12703<JP>
- Product (mixture): D10264<US> D10588<JP/US> D11856<US>

Cross-references
- CAS: 668270-12-0
- PubChem: 124490306
- ChEBI: 68610
- PDB-CCD: 356[PDBj]
- LigandBox: D09566
